PI 620
organism not stated, Comparative Toxicogenomics Database, MeSH C544307

PI 620 results in decreased phosphorylation of protein:
- AKT1, RPS6, RPS6KB1 (PMID 19584227)

PI 620 results in decreased activity of protein:
- PIK3CA (PMID 19584227)
